Category: WAL
Organism: Homo sapiens
Source: UniProt family, family

Members (4):
- BAZ1A, BAZ1B, BAZ2A, BAZ2B